# POLR3A
Type: protein
Organism: Homo sapiens
Identifier: O14802
Protein name: DNA-directed RNA polymerase III subunit RPC1

Targets:
- POLR3A up-regulates Viral_dsRNA (stimulus). PMID 19631370
- POLR3A is a component of RNA Polymerase III (complex). PMID 12391170